Organism: Homo sapiens
Category: Metabolite Pathway / Disease

Summary
Adrenal hyperplasia type 3, also called Congenital adrenal hyperplasia due to 21-hydroxylase deficiency, is caused by a defect in the CYP21A2 gene which codes for Steroid 21-hydroxylase (21-hydroxylase). Steroid 21-hydroxylase catalyzes hydroxylation of 17-hydroxyprogesterone to 11-deoxycortisol in the glucocorticoid pathway from pregnenolone to cortisol. It also catalyzes hydroxylation of progesterone to 11-deoxycorticosterone (DOC) in the mineralocorticoid pathway on its way from pregnenolone to aldosterone. A defect in this enzyme results in accumulation of 17-Hydroxyprogesterone, progesterone and 17a-Hydroxypregnenolone, androstenedione, and testosterone; decreased levels of cortexolone, deoxycorticosterone, aldosterone and cortisol. Symptoms include salt-wasting crises in infancy due to the lack of aldosterone, like spitting, poor weight gain, vomiting, severe dehydration, and circulatory collapse. The high level of testosterone results in virilization and genital ambiguity of female infants.

Reactions
1. Reduced adrenal ferredoxin + Cholesterol + Hydrogen Ion + Oxygen => Water + Oxidized adrenal ferredoxin + 22b-Hydroxycholesterol; enzyme: Cholesterol side-chain cleavage enzyme, mitochondrial (CYP11A1); EC 1.14.15.6; in Mitochondrion
2. Reduced adrenal ferredoxin + Hydrogen Ion + 22b-Hydroxycholesterol + Oxygen => Water + Oxidized adrenal ferredoxin + 20a,22b-Dihydroxycholesterol; enzyme: Cholesterol side-chain cleavage enzyme, mitochondrial (CYP11A1); EC 1.14.15.6; in Mitochondrion
3. 2 Reduced adrenal ferredoxin + 2 Hydrogen Ion + 20a,22b-Dihydroxycholesterol + Oxygen => Pregnenolone + 2 Water + 2 Oxidized adrenal ferredoxin + 4-Methylpentanal; enzyme: Cholesterol side-chain cleavage enzyme, mitochondrial (CYP11A1); EC 1.14.15.6; in Mitochondrion
4. Pregnenolone + NAD => NADH + Progesterone + Hydrogen Ion; enzyme: 3 beta-hydroxysteroid dehydrogenase/Delta 5-->4-isomerase type 1 (HSD3B1); in Endoplasmic Reticulum Membrane
5. Transport: Progesterone [Endoplasmic Reticulum] => Progesterone [Cytoplasm]
6. Reduced adrenal ferredoxin + Progesterone + Oxygen => 11b-Hydroxyprogesterone + Water + Oxidized adrenal ferredoxin; enzyme: Cytochrome P450 11B2, mitochondrial (CYP11B2); in Mitochondrion
7. Hydrogen Ion + NADPH + Progesterone <=> 5a-Pregnane-3,20-dione + NADP; enzyme: 3-oxo-5-beta-steroid 4-dehydrogenase (AKR1D1); EC 1.3.1.3; in Cytoplasm
8. Reduced adrenal ferredoxin + Cholesterol + Hydrogen Ion + Oxygen => Water + Oxidized adrenal ferredoxin + 20α-Hydroxycholesterol; enzyme: Cholesterol side-chain cleavage enzyme, mitochondrial (CYP11A1); EC 1.14.15.6; in Mitochondrion
9. 20α-Hydroxycholesterol + Reduced adrenal ferredoxin + Hydrogen Ion + Oxygen => Water + Oxidized adrenal ferredoxin + 20a,22b-Dihydroxycholesterol; enzyme: Cholesterol side-chain cleavage enzyme, mitochondrial (CYP11A1); EC 1.14.15.6; in Mitochondrion
10. 20α-Hydroxycholesterol + NADPH + Hydrogen Ion + Oxygen => Water + 17a,20a-Dihydroxycholesterol + NADP; enzyme: Steroid 17-alpha-hydroxylase/17,20 lyase (CYP17A1); in Mitochondrion
11. Reduced adrenal ferredoxin + Hydrogen Ion + 17a,20a-Dihydroxycholesterol + Oxygen => Water + Oxidized adrenal ferredoxin + 4-Methylpentanal + 17a-Hydroxypregnenolone; enzyme: Cholesterol side-chain cleavage enzyme, mitochondrial (CYP11A1); EC 1.14.15.6; in Mitochondrion
12. Oxygen + NADPH + 17a-Hydroxypregnenolone + Hydrogen Ion <=> Water + 17α,21-Dihydroxypregnenolone + NADP; enzyme: Steroid 21-hydroxylase (CYP21A2); EC 1.14.99.10; in Endoplasmic Reticulum Membrane
13. NAD + 17α,21-Dihydroxypregnenolone => NADH + Cortexolone + Hydrogen Ion; enzyme: 3 beta-hydroxysteroid dehydrogenase/Delta 5-->4-isomerase type 1 (HSD3B1); in Endoplasmic Reticulum Membrane
14. Cortexolone + Reduced adrenal ferredoxin + Oxygen => Cortisol + Water + Oxidized adrenal ferredoxin; enzyme: Cytochrome P450 11B1, mitochondrial (CYP11B1); EC 1.14.15.4; in Mitochondrion
15. Cortisol + NADP => Cortisone + NADPH + Hydrogen Ion; enzyme: Corticosteroid 11-beta-dehydrogenase isozyme 2 (HSD11B2); EC 1.1.1.-; in Endoplasmic Reticulum Membrane
16. NADH + Cortisol + Hydrogen Ion <=> NAD + 11b,17a,21-Trihydroxypreg-nenolone; enzyme: 3 beta-hydroxysteroid dehydrogenase/Delta 5-->4-isomerase type 2 (HSD3B2); in Endoplasmic Reticulum Membrane
17. Reduced adrenal ferredoxin + 17α,21-Dihydroxypregnenolone + Oxygen => Water + Oxidized adrenal ferredoxin + 11b,17a,21-Trihydroxypreg-nenolone; enzyme: Cytochrome P450 11B1, mitochondrial (CYP11B1); EC 1.14.15.4; in Mitochondrion
18. NAD + 17a-Hydroxypregnenolone => NADH + 17-Hydroxyprogesterone + Hydrogen Ion; enzyme: 3 beta-hydroxysteroid dehydrogenase/Delta 5-->4-isomerase type 1 (HSD3B1); in Endoplasmic Reticulum Membrane
19. Reduced adrenal ferredoxin + 17-Hydroxyprogesterone + Oxygen => Water + Oxidized adrenal ferredoxin + 21-Deoxycortisol; enzyme: Cytochrome P450 11B1, mitochondrial (CYP11B1); EC 1.14.15.4; in Mitochondrion
20. Tetrahydrocorticosterone + NADP <=> 11b,21-Dihydroxy-5b-pregnane-3,20-dione + NADPH; enzyme: Aldo-keto reductase family 1 member C4 (AKR1C4); in Cytoplasm
21. 3a-Hydroxy-5b-pregnane-20-one + NADP <=> Hydrogen Ion + 5a-Pregnane-3,20-dione + NADPH; enzyme: Aldo-keto reductase family 1 member C4 (AKR1C4); in Cytoplasm
22. 11b,21-Dihydroxy-3,20-oxo-5b-pregnan-18-al + NADP => Aldosterone + NADPH; enzyme: 3-oxo-5-beta-steroid 4-dehydrogenase (AKR1D1); EC 1.3.1.3; in Cytoplasm
23. Tetrahydrocortisol + NADP <=> Hydrogen Ion + Dihydrocortisol + NADPH; enzyme: Aldo-keto reductase family 1 member C4 (AKR1C4); in Cytoplasm
24. Dihydrocortisol + NADP <=> Hydrogen Ion + Cortisol + NADPH; enzyme: 3-oxo-5-beta-steroid 4-dehydrogenase (AKR1D1); EC 1.3.1.3; in Cytoplasm
25. 11b,21-Dihydroxy-3,20-oxo-5b-pregnan-18-al + NADPH => 3a,11b,21-Trihydroxy-20-oxo-5b-pregnan-18-al + NADP; enzyme: Aldo-keto reductase family 1 member C4 (AKR1C4); in Cytoplasm
26. Tetrahydrocortisone + NADP <=> Hydrogen Ion + 17a,21-Dihydroxy-5b-pregnane-3,11,20-trione + NADPH; enzyme: Aldo-keto reductase family 1 member C4 (AKR1C4); in Cytoplasm
27. 17a,21-Dihydroxy-5b-pregnane-3,11,20-trione + NADP <=> Hydrogen Ion + Cortisone + NADPH; enzyme: 3-oxo-5-beta-steroid 4-dehydrogenase (AKR1D1); EC 1.3.1.3; in Cytoplasm
28. Tetrahydrocorticosterone + NADP => 3a,21-Dihydroxy-5b-pregnane-11,20-dione + NADPH + Hydrogen Ion; enzyme: Corticosteroid 11-beta-dehydrogenase isozyme 1 (HSD11B1); EC 1.1.1.146; in Endoplasmic Reticulum Membrane
29. 3a,21-Dihydroxy-5b-pregnane-11,20-dione + NADP => 21-Hydroxy-5b-pregnane-3,11,20-trione + Hydrogen Ion + NADPH; enzyme: Aldo-keto reductase family 1 member C4 (AKR1C4); in Cytoplasm
30. 21-Deoxycortisol + Oxygen + Reduced acceptor => Water + Acceptor + Cortisol; enzyme: Steroid 21-hydroxylase (CYP21A2); EC 1.14.99.10; in Endoplasmic Reticulum Membrane
31. Water + 21-Deoxycortisol + Acceptor => Oxygen + Reduced acceptor + 11b-Hydroxyprogesterone; enzyme: Steroid 17-alpha-hydroxylase/17,20 lyase (CYP17A1); in Endoplasmic Reticulum Membrane
32. Oxygen + Reduced acceptor + 11b-Hydroxyprogesterone => Water + Corticosterone + Acceptor; enzyme: Steroid 21-hydroxylase (CYP21A2); EC 1.14.99.10; in Endoplasmic Reticulum Membrane
33. Corticosterone => 11b,21-Dihydroxy-5b-pregnane-3,20-dione; spontaneous; in Cytoplasm
34. Reduced adrenal ferredoxin + Oxygen + Corticosterone => Water + Oxidized adrenal ferredoxin + 18-Hydroxycorticosterone; enzyme: Cytochrome P450 11B1, mitochondrial (CYP11B1); EC 1.14.15.4; in Mitochondrion
35. Reduced adrenal ferredoxin + 18-Hydroxycorticosterone + Oxygen => 2 Water + Oxidized adrenal ferredoxin + Aldosterone; enzyme: Cytochrome P450 11B2, mitochondrial (CYP11B2); in Mitochondrion
36. Corticosterone + NADP => 11-Dehydrocorticosterone + NADPH; enzyme: Corticosteroid 11-beta-dehydrogenase isozyme 2 (HSD11B2); EC 1.1.1.-; in Endoplasmic Reticulum
37. 11-Dehydrocorticosterone => 21-Hydroxy-5b-pregnane-3,11,20-trione; spontaneous; in Cytoplasm
38. Oxygen + Progesterone + Reduced acceptor => Water + 17-Hydroxyprogesterone + Acceptor; enzyme: Steroid 17-alpha-hydroxylase/17,20 lyase (CYP17A1); in Endoplasmic Reticulum Membrane
39. Oxygen + 17-Hydroxyprogesterone + Reduced acceptor => Water + Acceptor + Cortexolone; enzyme: Steroid 21-hydroxylase (CYP21A2); EC 1.14.99.10; in Endoplasmic Reticulum Membrane
40. Oxygen + Progesterone + Reduced acceptor => Water + Acceptor + Deoxycorticosterone; enzyme: Steroid 21-hydroxylase (CYP21A2); EC 1.14.99.10; in Endoplasmic Reticulum Membrane
41. Reduced adrenal ferredoxin + Deoxycorticosterone + Oxygen => Water + Oxidized adrenal ferredoxin + Corticosterone; enzyme: Cytochrome P450 11B1, mitochondrial (CYP11B1); EC 1.14.15.4; in Mitochondrion
42. Oxygen + Pregnenolone + Reduced acceptor => Water + Acceptor + 21-Hydroxypregnenolone; enzyme: Steroid 21-hydroxylase (CYP21A2); EC 1.14.99.10; in Endoplasmic Reticulum Membrane
43. NAD + 21-Hydroxypregnenolone => NADH + Deoxycorticosterone + Hydrogen Ion; enzyme: 3 beta-hydroxysteroid dehydrogenase/Delta 5-->4-isomerase type 1 (HSD3B1); in Endoplasmic Reticulum Membrane
44. Oxygen + Pregnenolone + Reduced acceptor => Water + Acceptor + 17a-Hydroxypregnenolone; enzyme: Steroid 17-alpha-hydroxylase/17,20 lyase (CYP17A1); in Endoplasmic Reticulum Membrane

Linked pathways
Steroid Biosynthesis (SMP0000023) via Cholesterol

Proteins
Steroid 21-hydroxylase (CYP21A2, P08686); Cytochrome P450 11B1, mitochondrial (CYP11B1, P15538); Cholesterol side-chain cleavage enzyme, mitochondrial (CYP11A1, P05108); Corticosteroid 11-beta-dehydrogenase isozyme 2 (HSD11B2, P80365); Corticosteroid 11-beta-dehydrogenase isozyme 1 (HSD11B1, P28845); Reduced adrenal ferredoxin; Oxidized adrenal ferredoxin; Steroid 17-alpha-hydroxylase/17,20 lyase (CYP17A1, P05093); 3-oxo-5-beta-steroid 4-dehydrogenase (AKR1D1, P51857); 3 beta-hydroxysteroid dehydrogenase/Delta 5-->4-isomerase type 1 (HSD3B1, P14060); 3 beta-hydroxysteroid dehydrogenase/Delta 5-->4-isomerase type 2 (HSD3B2, P26439); Cytochrome P450 11B2, mitochondrial (CYP11B2, P19099); Aldo-keto reductase family 1 member C4 (AKR1C4, P17516)

Metabolites
11-Dehydrocorticosterone; 11b,17a,21-Trihydroxypreg-nenolone; 11b,21-Dihydroxy-3,20-oxo-5b-pregnan-18-al; 11b,21-Dihydroxy-5b-pregnane-3,20-dione; 11b-Hydroxyprogesterone; 17-Hydroxyprogesterone; 17a,20a-Dihydroxycholesterol; 17a,21-Dihydroxy-5b-pregnane-3,11,20-trione; 17a-Hydroxypregnenolone; 17α,21-Dihydroxypregnenolone; 18-Hydroxycorticosterone; 20a,22b-Dihydroxycholesterol; 20α-Hydroxycholesterol; 21-Deoxycortisol; 21-Hydroxy-5b-pregnane-3,11,20-trione; 21-Hydroxypregnenolone; 22b-Hydroxycholesterol; 3a,11b,21-Trihydroxy-20-oxo-5b-pregnan-18-al; 3a,21-Dihydroxy-5b-pregnane-11,20-dione; 3a-Hydroxy-5b-pregnane-20-one; 4-Methylpentanal; 5a-Pregnane-3,20-dione; Acceptor; Aldosterone; Cholesterol; Cortexolone; Corticosterone; Cortisol; Cortisone; Deoxycorticosterone; Dihydrocortisol; Hydrogen Ion; NAD; NADH; NADP; NADPH; Oxygen; Pregnenolone; Progesterone; Reduced acceptor; Tetrahydrocorticosterone; Tetrahydrocortisol; Tetrahydrocortisone; Water

References
PMID 8731325, PMID 17666484, PMID 9851787, PMID 13968788, PMID 11397874, PMID 23044877, PMID 3061784, PMID 13092959, PMID 23770321, PMID 1654556, PMID 1944596, PMID 29162485, PMID 9226548, PMID 6282849, PMID 8274401, PMID 7650035, PMID 7626489, PMID 20522910, PMID 18407998

Pathway: Adrenal Hyperplasia Type 3 or Congenital Adrenal Hyperplasia Due to 21-Hydroxylase Deficiency (SMP0000373, PW000177)